Organism: Homo sapiens
Source: Almen2009, classes

Members (4):
1. SORCS1, SORCS2, SORCS3, SORT1

Category: Other_receptors;VPS10R